MNXR183839: reaction in the MetaNetX namespace

Reaction: a reduced two electron carrier (MNXM36) + Isourolithin A (MNXM818756) = Urolithin B (MNXM88595) + Acceptor (MNXM8975) + H2O (WATER)
Not balanced or not checked.

The same reaction in each source database:
- MetaCyc RXN-19218: isourolithin A + a reduced two electron carrier => urolithin B + H2O + an oxidized electron carrier
- ModelSEED rxn41071: Donor-H2 + 3,9-dihydroxy-urolithin = H2O + Acceptor + 3-hydroxy-urolithin
